Reaction: a 3-oxo-C87-trans-keto-mycolate-[pks13] (MNXM10092) + CO2 (MNXM13) = 2-carboxyl-cerotoyl-pks13 (MNXM478731) + trans-keto-meroacyl-pks13-ks (MNXM683736)
Not balanced or not checked.
Compounds:
- a 3-oxo-C87-trans-keto-mycolate-[pks13] (MNXM10092; metacycM:3-oxo-C87-trans-keto-mycolate-pks13), C86H165O3*, charge 0, SMILES [*]C(=O)C(CCCCCCCCCCCCCCCCCCCCCCCCCC)C(=O)CCCCCCCCCCCCCCCCC1CC1C(C)CCCCCCCCCCCCCCCCC(=O)C(C)CCCCCCCCCCCCCCCCC
- CO2 (MNXM13; chebi:16526), CO2, charge 0, SMILES O=C=O
- 2-carboxyl-cerotoyl-pks13 (MNXM478731; seedM:cpd21913), C27H50O3*, charge -1, SMILES [*]C(=O)C(CCCCCCCCCCCCCCCCCCCCCCCC)C(=O)[O-]
- trans-keto-meroacyl-pks13-ks (MNXM683736; seedM:cpd28639)

The same reaction in each source database:
- ModelSEED: 2-carboxyl-cerotoyl-pks13 + trans-keto-meroacyl-pks13-ks = CO2 + 3-oxo-C87-trans-keto-mycolate-pks13

Names: 3-oxo-C87-trans-mycolate synthase; RXN1G-891.c
EC numbers: 2.1.1.-
Source identifiers: ModelSEED rxn26719
MetaNetX MNXR177867
